Source: MetaCyc pathway diagram

Processes:
1. H2O + H+ + 2'-deoxycytidine => 2'-deoxyuridine + ammonium
   catalysed by: Cdd; AT2G19570 (needs or is activated by Zn2+) (inhibited by uridine, ammonium, o-phenanthroline); YLR245C; cytidine deaminase; Cdd (needs or is activated by Zn2+) (inhibited by 5-(chloromercuri)cytidine)
2. ATP + 2'-deoxyuridine => H+ + dUMP + ADP
   catalysed by: AT1G72040; thymidine kinase 1; Dnk; AT3G07800; Tdk; AT5G23070; Mt-TK [mitochondrion]
3. a 5,10-methylenetetrahydrofolate + dUMP => dTMP + a 7,8-dihydrofolate
   catalysed by: ThyA (needs or is activated by 2-mercaptoethanol, Mg2+) (inhibited by (-)5,10-methylene-5,6,7,8-tetrahydrofolate); dihydrofolate reductase/thymidylate synthase; ThyA (inhibited by 1843U89, F-dUMP); TS; dihydrofolate reductase / thymidylate synthase; thymidylate synthase
4. thymidine + ATP => H+ + ADP + dTMP
   catalysed by: Dnk; thymidine kinase 1; AT3G07800; Tdk; Mt-TK [mitochondrion]; Tdk (needs or is activated by 5-iodo-dCTP, dCDP, GDP, GTP, dCTP, Mg2+, hydroxymethyl-dCTP, 5-bromo-dCTP, dATP, hydroxymethyl-dCDP, dGDP, dADP, ATP, dGTP) (inhibited by dTTP); AT5G23070
5. ATP + dTMP => dTDP + ADP
   catalysed by: thymidylate kinase; YJR057W; AT5G59440; TMPK (needs or is activated by Mg2+) (inhibited by 3'-azido-3'-deoxythymidine 5'-phosphate); Tmk (needs or is activated by Mg2+) (inhibited by 5-iodo-2'-dUMP, ATP, dCTP, Na+, dUMP, K+, ammonium, dTTP)
6. dTDP + ATP => ADP + dTTP
   catalysed by: Ndk; Adk; nucleoside diphosphate kinase (NDK A, NDK B); AT4G09320; nucleoside diphosphate kinase
7. 2'-deoxycytidine + a nucleoside triphosphate => dCMP + a nucleoside diphosphate + H+
   catalysed by: dCK; Dck; AT1G72040
8. dCMP + ATP => ADP + dCDP
   catalysed by: UMP/CMP kinase; Cmk
9. dCDP + ATP => ADP + dCTP
   catalysed by: Adk; Ndk; nucleoside diphosphate kinase (NDK A, NDK B); nucleoside diphosphate kinase; AT4G09320

Pathway name: superpathway of pyrimidine deoxyribonucleoside salvage

Identifier: PWY-7200
